3,5-dichloro-N-(1-(2,2-dimethyltetrahydropyran-4-ylmethyl)-4-fluoropiperidin-4-ylmethyl)benzamide
Mus musculus, Comparative Toxicogenomics Database, MeSH C570743

Effects on cell and tissue processes:
- 3,5-dichloro-N-(1-(2,2-dimethyltetrahydropyran-4-ylmethyl)-4-fluoropiperidin-4-ylmethyl)benzamide inhibits the reaction [[acyl-ghrelin affects cellular calcium ion homeostasis] which results in increased abundance of Calcium], in Hypothalamus, Neurons, Intracellular Space (PMID 28877214)
